A lipid-related gene of Arabidopsis thaliana (LIPID MAPS Proteome Database).

EC Number: 3.1.4.4
Summary: Encodes a member of the PXPH-PLD subfamily of phospholipase D proteins. This subfamily is novel structurally different from the majority of plant PLDs by having phox homology (PX) and pleckstrin homology (PH) domains. Involved regulating root development in response to nutrient limitation. Does not appear to be involved in root hair patterning. Not induced upon Pi starvation.
Catalytic Activity: A phosphatidylcholine + H(2)O = choline + a phosphatidate.
Enzyme Regulation: Calcium-independent and PIP2-dependent.
Function: Hydrolyzes glycerol-phospholipids at the terminal phosphodiesteric bond. Phosphatidylcholine-selective.
Similarity: Belongs to the phospholipase D family. PXPH-PLD subfamily. {ECO:0000305}.
Similarity: Contains 1 PH domain. {ECO:0000255 PROSITE- ProRule:PRU00145}.
Similarity: Contains 1 PX (phox homology) domain. {ECO:0000305}.
Similarity: Contains 2 PLD phosphodiesterase domains. {ECO:0000255 PROSITE-ProRule:PRU00153}.
KEGG pathways: Endocytosis; Ether lipid metabolism; Glycerophospholipid metabolism
Reactome pathways: Synthesis of PG
GO function: N-acylphosphatidylethanolamine-specific phospholipase D activity (IEA); phospholipase D activity (IEA)
GO process: lipid catabolic process (IEA); root development (IGI)
Domains: Phospholipase D family; Phospholipase D, eukaryota; Phospholipase D-like domain; Phospholipase D/Transphosphatidylase; Pleckstrin homology domain; Pleckstrin homology-like domain

Together, these records describe PLDP1, phospholipase D P1 (Arabidopsis thaliana).